Caption: Different entry points to apoptosis. The extrinsic or death receptor pathway is triggered by the interaction of the receptors Fas, TNF and TRAIL and their natural ligands. The intrinsic or mitochondrial pathway is activated by factors such as DNA damage, cytotoxic stimuli or cell stress. Another special entry point to intrinsic apoptosis begins in the endoplasmic reticulum, where internal variability within the cell, e.g., variation in calcium homeostasis or wrongly folded proteins, leads to the initiation of apoptosis [,].
Paper: The Role of Apoptosis in the Pathology of Pancreatic Cancer. Nicole Samm, et al. Cancers (Basel). 2011 Mar;3(1):1-16. PMC3756346, F1
Pathway figure: Different entry points to apoptosis
